# Ornithine carbamoyltransferase chain F (argF, b0273, UniProt P06960); also called OTCase-2

Organism: Escherichia coli K-12 MG1655
EC: 2.1.3.3
Location: Cytoplasm
General function: Involved in carboxyl- or carbamoyltransferase activity
Specific function: Carbamoyl phosphate + L-ornithine = phosphate + L-citrulline

## Metabolites
Carbamoylphosphate; Citrulline; Hydrogen ion; Inorganic phosphate; L-Ornithine; Ornithine; Phosphate

## Gene Ontology
Component: macromolecular complex; ornithine carbamoyltransferase complex; protein complex
Function: amino acid binding; binding; carboxyl- or carbamoyltransferase activity; carboxylic acid binding; catalytic activity; ornithine carbamoyltransferase activity; transferase activity; transferase activity, transferring one-carbon groups
Process: cellular amino acid and derivative metabolic process; cellular amino acid metabolic process; cellular metabolic process; metabolic process

## References
PMID 9278503, PMID 3968036, PMID 16738553, PMID 6382166